Organism: Homo sapiens
Source: miRTarBase
Content: experimentally tested microRNA to target interactions; genes are those of the organism named

Repressed targets with strong evidence (6):
- SEC24D (SEC24 homolog D, COPII component): qRT-PCR, Western blot (site UUGGGAUUUAU, GGGAGAAGCGACCGCA); PMID 19336450
- TNFAIP3 (TNF alpha induced protein 3): Luciferase reporter assay, Western blotting, qRT-PCR (site UGAGGGALUUU); PMID 31452243
- TP53 (tumor protein p53): Reporter assay;qRT-PCR; PMID 21217645
- PSMD10 (proteasome 26S subunit, non-ATPase 10): Luciferase reporter assay, Western blot; PMID 25131931
- MDM2 (MDM2 proto-oncogene): Reporter assay;Western blot; PMID 21217645
- P2RY12 (purinergic receptor P2Y12): Luciferase reporter assay, Western blotting, qRT-PCR (site UUAGCAAAAACCUAAGGGAUUUA); PMID 31766967

Weak evidence from CLASH, PMID 23622248 (6):
BCL9, DRG1, KDM5C, TMEM64, TRAF4, YBX1

Weak evidence from HITS-CLIP, PMID 19536157 (5):
PTGIS, CENPH, ABCD2, GEN1, CX3CL1

Weak evidence from HITS-CLIP, PMID 23313552 (2):
DUSP2, GXYLT2

Weak evidence from HITS-CLIP, PMID 23824327 (36):
- EPHA4 (EPH receptor A4)
- FBXO21 (F-box protein 21)
- ABCB7 (ATP binding cassette subfamily B member 7)
- TIGAR (TP53 induced glycolysis regulatory phosphatase)
- STAT1 (signal transducer and activator of transcription 1)
- IP6K1 (inositol hexakisphosphate kinase 1)
- NANOS1 (nanos C2HC-type zinc finger 1)
- GPM6B (glycoprotein M6B)
- CACNA1E (calcium voltage-gated channel subunit alpha1 E)
- ST6GALNAC1 (ST6 N-acetylgalactosaminide alpha-2,6-sialyltransferase 1)
- GJD3 (gap junction protein delta 3)
- MDC1 (mediator of DNA damage checkpoint 1)
- ZNF740 (zinc finger protein 740)
- CAP2 (cyclase associated actin cytoskeleton regulatory protein 2)
- CAPN7 (calpain 7)
- ZCCHC9 (zinc finger CCHC-type containing 9)
- ELMOD2 (ELMO domain containing 2)
- PRRC2A (proline rich coiled-coil 2A)
- CHORDC1 (cysteine and histidine rich domain containing 1)
- SLC38A9 (solute carrier family 38 member 9)
- NR2C2 (nuclear receptor subfamily 2 group C member 2)
- TMX2 (thioredoxin related transmembrane protein 2)
- GTPBP8 (GTP binding protein 8)
- SULF2 (sulfatase 2)
- PRDM2 (PR/SET domain 2)
- KIAA1958 (KIAA1958)
- MCOLN3 (mucolipin TRP cation channel 3)
- GGT6 (gamma-glutamyltransferase 6)
- SLC35E2A (solute carrier family 35 member E2A (pseudogene))
- KCNJ13 (potassium inwardly rectifying channel subfamily J member 13)
- WEE1 (WEE1 G2 checkpoint kinase)
- CYLD (CYLD lysine 63 deubiquitinase)
- LIMD1 (LIM domain containing 1)
- RCAN1 (regulator of calcineurin 1)
- CFAP97D1 (CFAP97 domain containing 1)
- SPOP (speckle type BTB/POZ protein)

Weak evidence from HITS-CLIP, PMID 27418678 (2):
CACNA1A, COPS7B

Weak evidence from PAR-CLIP, PMID 20371350 (10):
ALYREF BTF3L4 BUB3 CAPZA2 CEP55 CPSF6 DEK GLO1 SCD SIX1

Weak evidence from PAR-CLIP, PMID 21572407 (7):
ANAPC16 SFXN5 DUSP3 TTC8 ANKRD33B H3-5 MOSMO

Weak evidence from PAR-CLIP, PMID 22012620 (13):
- SPPL3 (signal peptide peptidase like 3)
- ARL9 (ARF like GTPase 9)
- GAN (gigaxonin)
- HOXA13 (homeobox A13)
- ZNF678 (zinc finger protein 678)
- HOXB2 (homeobox B2)
- AASDH (aminoadipate-semialdehyde dehydrogenase)
- LDLR (low density lipoprotein receptor)
- SIX4 (SIX homeobox 4)
- SLC16A1 (solute carrier family 16 member 1)
- STK4 (serine/threonine kinase 4)
- RUNX1 (RUNX family transcription factor 1)
- SLC12A7 (solute carrier family 12 member 7)

Weak evidence from PAR-CLIP, PMID 22100165 (2):
SLC25A13 TSC22D2

Weak evidence from PAR-CLIP, PMID 22291592 (1):
MANBAL

Weak evidence from PAR-CLIP, PMID 23446348 (9):
- HES7 (hes family bHLH transcription factor 7)
- ZFP62 (ZFP62 zinc finger protein)
- H3-3B (H3.3 histone B)
- NFIB (nuclear factor I B)
- RTN4 (reticulon 4)
- CENPQ (centromere protein Q)
- ACTN4 (actinin alpha 4)
- SMC1A (structural maintenance of chromosomes 1A)
- ZSWIM6 (zinc finger SWIM-type containing 6)

Weak evidence from PAR-CLIP, PMID 23592263 (5):
- ACTB (actin beta)
- DCAF7 (DDB1 and CUL4 associated factor 7)
- IVNS1ABP (influenza virus NS1A binding protein)
- POU2F1 (POU class 2 homeobox 1)
- ZNF507 (zinc finger protein 507)

Weak evidence from PAR-CLIP, PMID 23708386 (2):
- EDN3 (endothelin 3)
- LONRF3 (LON peptidase N-terminal domain and ring finger 3)

Weak evidence from PAR-CLIP, PMID 24398324 (2):
NBPF11, ZNF12

Weak evidence from PAR-CLIP, PMID 26701625 (2):
- ACTG1 (actin gamma 1)
- SGMS1 (sphingomyelin synthase 1)

Weak evidence from PAR-CLIP, PMID 27292025 (2):
- ABL2 (ABL proto-oncogene 2, non-receptor tyrosine kinase)
- DSN1 (DSN1 component of MIS12 kinetochore complex)

Weak evidence from qRT-PCR, PMID 21217645 (1):
TCEAL1

microRNA: hsa-miR-605-5p
